Relations of Homo sapiens MYC in PhosphoSitePlus, through Pathway Commons

MYC has its phosphorylation controlled by ABL1 [PMID 23318434, 25944903]; CDK2 [PMID 1651323, 8386367, 10551811, 10866684, 11018017, 11243879 and 96 more]; CDK5 [PMID 1651323, 8386367, 10551811, 10866684, 11018017, 11243879 and 96 more]; CHUK [PMID 10551811, 11018017, 11243879, 18669648, 19276368, 21712546 and 14 more]; CSNK1A1 [PMID 2663470, 11018017, 21712546, 22025562, 23749302, 25159151 and 3 more]; CSNK2A1 [PMID 2663470, 19413330, 21983960, 22025562, 22115753, 23312004 and 3 more]; GSK3A [PMID 8386367, 10551811, 10706881, 10713166, 10866684, 11018017 and 89 more]; GSK3B [PMID 1651323, 8386367, 10551811, 10706881, 10713166, 10866684 and 119 more]; IKBKB [PMID 10551811, 11018017, 11243879, 18669648, 19276368, 21712546 and 14 more]; MAPK1 [PMID 1651323, 8386367, 10551811, 10706881, 10713166, 10866684 and 118 more]; MAPK10 [PMID 1651323, 8386367, 10551811, 10706881, 10713166, 10866684 and 119 more]; MAPK3 [PMID 1651323, 8386367, 10551811, 10866684, 11018017, 11243879 and 96 more]; MAPK7 [PMID 1651323, 8386367, 10551811, 10866684, 11018017, 11243879 and 96 more]; MAPK8 [PMID 1651323, 8386367, 10551811, 10866684, 11018017, 11243879 and 97 more]; MAPK9 [PMID 1651323, 8386367, 10551811, 10866684, 11018017, 11243879 and 97 more]; MTOR [PMID 1651323, 8386367, 10551811, 10866684, 11018017, 11243879 and 96 more]; PAK2 [PMID 14749374, 19574224, 22020439, 25326649, 25944903, 26678338]; PIM1 [PMID 20363803, 21712546, 22115753, 22496350, 23186163, 23312004 and 8 more]; PIM2 [PMID 20363803, 21712546, 22115753, 22496350, 23186163, 23312004 and 8 more]; PIM3 [PMID 20363803, 21712546, 22115753, 22496350, 23186163, 23312004 and 8 more]; PLK1 [PMID 1651323, 8386367, 10551811, 10866684, 11018017, 11243879 and 96 more]; PRKAA2 [PMID 11018017, 21712546, 22025562, 23749302, 25159151, 27184836 and 2 more]; RAF1 [PMID 9315742, 23836654].
MYC has its state changed by GSK3B [PMID 1651323, 8386367, 10551811, 10706881, 10713166, 10866684 and 119 more].